Organism: Saccharomyces cerevisiae S288C
Assembly: Heterodimer

Components:
SCC4 (MAU2 chromatid cohesion factor homolog, UniProt P40090), 1 copy
SCC2 (Sister chromatid cohesion protein 2, UniProt Q04002), 1 copy

PDB structures: 4xdn
Evidence: physical interaction evidence used in manual assertion (ECO:0000353); intact:EBI-2654867
References: PMID 20436296, PMID 25173104

Complex: SCC2-SCC4 cohesin loader complex
Complex Portal accession: CPX-1868
Also called: scc2-scc4; Cohesin loading factor complex; SMC loading complex; Scc2/Scc4 complex

Required for the stable association of the cohesin complex (CPX-1867) with DNA and ensures its enrichment at the mitotic spindle of the centromere thus ensuring correct segregation of the sister chromatids into the daughter cells during cell replication. The RSC chromatin remodeling complex (CPX-1889/CPX-1888) recruits budding yeast SCC2/SCC4 to broad nucleosome-free regions and thhe SCC2/SCC4 complex cooperates with RSC to maintain nucleosome depletion at its binding sites.

Properties: SCC4 determines cohesin localization through a conserved patch on its surface, targeting cohesin loading to a specific genomic locus.

Gene Ontology: cohesin loading activity (GO:0061775); establishment of mitotic sister chromatid cohesion (GO:0034087); chromatin (GO:0000785); SMC loading complex (GO:0032116)